MPP7
Organism: Homo sapiens
Identifier: Q5T2T1
Protein name: MAGUK p55 subfamily member 7

Regulation collected from pathway and interaction resources:
AR (Androgen receptor) regulates transcription of MPP7 [HTRIdb; PMID 20610535]
E2F4 (Transcription factor E2F4) regulates transcription of MPP7 [HTRIdb; PMID 17531812]
Binding partners, no direction known: DLGAP4 [HINT, HuRI; PMID 33961781]; LIN7A [HINT, HuRI, IntAct; PMID 24366813, 32296183]; LIN7B [HINT, HuRI, IntAct; PMID 33961781, 32296183]; LIN7C [HINT, HuRI, IntAct; PMID 33961781, 32296183]

Intercellular roles and location: adherens junction, intracellular, intracellular intercellular related, plasma membrane, tight junction